CEL: pathway-derived functional interactions
Reactome functional interaction network. Organism: Homo sapiens.

CEL is acted on by [expression control] CEBPA, STAT5A, STAT5B, USF1, USF2.